Reaction: Molybdopterin = 2 hydrogen sulfide + CPD-8111
Not balanced or not checked.
Compounds:
- Molybdopterin (MNXM1365591; seedM:cpd03520), C10H11N5O6PS2, charge -3, SMILES NC1=NC(=O)C2=C(N1)N[C@@H]1O[C@H](COP(=O)([O-])[O-])C(=S)C([S-])[C@@H]1N2
- hydrogen sulfide (MNXM1366460; chebi:29919), HS, charge -1, SMILES [H][S-]
- CPD-8111 (MNXM507061; seedM:cpd29738)

The same reaction in each source database:
- ModelSEED: 2 H2S + CPD-8111 = Molybdopterin

Names: RXN-8342; reac_1075

Source identifiers: ModelSEED rxn30956
MetaNetX MNXR179531
